Pathway: 3-deoxy-D-manno-octulosonate biosynthesis
Organism: Rickettsia typhi (strain ATCC VR-144 / Wilmington)

Class: Carbohydrate biosynthesis

Sub-pathway: 3-deoxy-D-manno-octulosonate from D-ribulose 5-phosphate
Step 2 of 3: 2-dehydro-3-deoxyphosphooctonate aldolase, gene kdsA (RT0070), UniProt Q68XT6, EC 2.5.1.55
  D-arabinose 5-phosphate + phosphoenolpyruvate + H2O = 3-deoxy-alpha-D-manno-2-octulosonate-8-phosphate + phosphate [RHEA:14053]
  Location: Cytoplasm
  Evidence for the pathway: by sequence model
